Organism: Homo sapiens

Regulation collected from pathway and interaction resources:
Binding partners, no direction known: CREB3L1 [HuRI, InnateDB, IntAct; PMID 25416956, 31515488, 32296183]; TSPOAP1 [HPRD, Lit-BM-17; PMID 9915832]

Intercellular roles and location: intracellular, receptor, transmembrane

Target: TSPO
Identifier: B1AH88
Protein name: Putative peripheral benzodiazepine receptor-related protein